Streptonigrin
organism not stated, Comparative Toxicogenomics Database, MeSH D013308

Interactions in context:
- NQO1 protein results in increased metabolism of Streptonigrin (PMID 7620217)
